Caption: Figure 2. Metabolic engineering of various genes in the glycolytic pathway for improved clavulanic acid production. (1) Disruption of gap genes in order to remove competing pathways and hence improve clavulanic acid production. (2) Duplication of pah2 gene encoding a proclavaminate amidino hydrolase, one of the precursors in clavulanic acid production. (3) Increasing cas2 gene production by using recombinant plasmids, which codes for clavaminate synthase gene, another precursor in clavulanic acid production.
Paper: Tools for metabolic engineering in Streptomyces. Valerie Bekker, et al. Bioengineered. 2014 Sep 1;5(5):293-299. PMC4156490, F2
Pathway figure: Tools for metabolic engineering in Streptomyces
